Organism: Shewanella baltica (strain OS223)

Sub-pathway: D-glyceraldehyde 3-phosphate and acetaldehyde from 2-deoxy-alpha-D-ribose 1-phosphate
Step 1 of 2: Phosphopentomutase, gene deoB (Sbal223_1142), UniProt B8E6P6, EC 5.4.2.7
  2-deoxy-alpha-D-ribose 1-phosphate = 2-deoxy-D-ribose 5-phosphate [RHEA:27658]
  alpha-D-ribose 1-phosphate = D-ribose 5-phosphate [RHEA:18793]
  Cofactors: Mn(2+)
  Location: Cytoplasm
  Evidence for the pathway: by sequence model
Step 2 of 2: Deoxyribose-phosphate aldolase, gene deoC (Sbal223_1140), UniProt B8E6P4, EC 4.1.2.4
  2-deoxy-D-ribose 5-phosphate = D-glyceraldehyde 3-phosphate + acetaldehyde [RHEA:12821]
  Location: Cytoplasm
  Evidence for the pathway: by sequence model

Pathway: 2-deoxy-D-ribose 1-phosphate degradation (carbohydrate degradation) in Shewanella baltica (strain OS223).
